MNXR167533: reaction in the MetaNetX namespace

Reaction: N-(acetyl)-sphing-4-enine (MNXM1107513) + 1-hexadecanoyl-2-(4Z,7Z,10Z,13Z,16Z,19Z-docosahexaenoyl)-sn-glycero-3-phosphocholine (MNXM69346) = 1-hexadecanoyl-sn-glycero-3-phosphocholine (MNXM1107742) + 1-(4Z,7Z,10Z,13Z,16Z,19Z-docosahexaenoyl)-N-(acetyl)-sphing-4-enine (MNXM146763)
Mass and charge balanced.
Compounds:
- N-(acetyl)-sphing-4-enine (MNXM1107513; chebi:46979), C20H39NO3, charge 0, SMILES CCCCCCCCCCCCC/C=C/[C@@H](O)[C@H](CO)NC(C)=O
- 1-hexadecanoyl-2-(4Z,7Z,10Z,13Z,16Z,19Z-docosahexaenoyl)-sn-glycero-3-phosphocholine (MNXM69346; chebi:74963), C46H80NO8P, charge 0, SMILES CC/C=C\C/C=C\C/C=C\C/C=C\C/C=C\C/C=C\CCC(=O)O[C@H](COC(=O)CCCCCCCCCCCCCCC)COP(=O)([O-])OCC[N+](C)(C)C
- 1-hexadecanoyl-sn-glycero-3-phosphocholine (MNXM1107742; chebi:72998), C24H50NO7P, charge 0, SMILES CCCCCCCCCCCCCCCC(=O)OC[C@@H](O)COP(=O)([O-])OCC[N+](C)(C)C
- 1-(4Z,7Z,10Z,13Z,16Z,19Z-docosahexaenoyl)-N-(acetyl)-sphing-4-enine (MNXM146763; chebi:76087), C42H69NO4, charge 0, SMILES CC/C=C\C/C=C\C/C=C\C/C=C\C/C=C\C/C=C\CCC(=O)OC[C@H](NC(C)=O)[C@H](O)/C=C/CCCCCCCCCCCCC

The same reaction in each source database:
- Rhea 38819: 1-hexadecanoyl-2-(4Z,7Z,10Z,13Z,16Z,19Z-docosahexaenoyl)-sn-glycero-3-phosphocholine + N-(acetyl)-sphing-4-enine = 1-(4Z,7Z,10Z,13Z,16Z,19Z-docosahexaenoyl)-N-(acetyl)-sphing-4-enine + 1-hexadecanoyl-sn-glycero-3-phosphocholine
